PMVK (phosphomevalonate kinase)
Signalling relations curated in SPIKE. Organism: Homo sapiens.

Interacts with: SSB (Y2H) [PMID 17145710, 17353931]; TBPL1 (Y2H) [PMID 17145710, 17353931]; MLF2 (Y2H) [PMID 17145710, 17353931]; CENPH (Y2H) [PMID 17145710, 17353931]; MPDU1 (Y2H) [PMID 17145710, 17353931]; PITPNA (Y2H) [PMID 17145710, 17353931]; RGS20 (Y2H) [PMID 17145710, 17353931]